Organism: Escherichia coli (strain SMS-3-5 / SECEC)

Sub-pathway: agmatine from L-arginine
Step 1 of 1: Biosynthetic arginine decarboxylase, gene speA (EcSMS35_3081), UniProt B1LDE8, EC 4.1.1.19
  L-arginine + H(+) = agmatine + CO2 [RHEA:17641]
  Cofactors: Mg(2+), pyridoxal 5'-phosphate
  Function: Catalyzes the biosynthesis of agmatine from arginine.
  Evidence for the pathway: by sequence model

Pathway: agmatine biosynthesis (amine and polyamine biosynthesis) in Escherichia coli (strain SMS-3-5 / SECEC).
